vreteno
KEGG ortholog K18415
Symbol: VRET

Functional classification
- KEGG Orthology (KO) > Brite Hierarchies > Protein families: genetic information processing > Chromosome and associated proteins
- Chromosome and associated proteins > Eukaryotic type > Gene silencing > piRNA pathway

Genes in model organisms
- Drosophila melanogaster (fruit fly): vret

References
- Zamparini AL et al. Vreteno, a gonad-specific protein, is essential for germline development and primary piRNA biogenesis in Drosophila. Development 138:4039-50 (2011) PMID:21831924
